# Citrus unshiu peel (JP19)
KEGG drug D06764
Also called: Powdered citrus unshiu peel (Non-JPS)

Properties
  Source: Citrus unshiu
  Component: d-Limonene, Hesperidin, Synephrine, Pectin, Citric acid, Naringin, Nobiletin

Efficacy
  Antitussive, Bitter stomachic

Classification
  Therapeutic category of drugs in Japan > 5  Crude drugs and Chinese medicine formulations > 51  Crude drugs > 510  Crude drugs > 5100  Crude drugs
  Risk category of Japanese OTC drugs > Third-class OTC drugs > Crude drugs > Citrus unshiu peel
  Traditional Chinese Medicine in Japan > Crude drugs > Drugs for Qi > Drugs for regulating Qi
  Traditional Chinese Medicine in Japan > Crude drugs > Drugs for dampness > Drugs for resolving dampness
  Crude drugs > Dicot plants: rosids > Rutaceae (rue family)
  Drugs listed in the Japanese Pharmacopoeia > Crude drugs
  Drugs listed in the Japanese Pharmacopoeia > Crude drugs (non-JPS)

Comment
  Rutaceae (rue family) Citrus unshiu peel
  Major component: Hesperidin
  Powdered product: Standards for non-pharmacopoeial crude drugs
  Therapeutic category: 5100
  Product: D06764<JP>

Cross-references
  PubChem: 47208415
